methylatropine
Rattus norvegicus, Comparative Toxicogenomics Database, MeSH C006649

Effects on cell and tissue processes:
- methylatropine inhibits the reaction [3-Pyridinecarboxylic acid, 1,4-dihydro-2,6-dimethyl-5-nitro-4-(2-(trifluoromethyl)phenyl)-, Methyl ester results in increased regulation of blood pressure], in Hippocampus, Blood Vessels (PMID 2448012)
- methylatropine inhibits the reaction [Nicotine results in decreased regulation of heart rate], in Heart (PMID 7296375)
- methylatropine inhibits the reaction [Pergolide results in decreased regulation of heart rate], in Heart (PMID 6707926)
- methylatropine results in increased regulation of heart rate, in Heart (PMID 2905195)
